MNXR162643: Selenomethionine-tRNA ligase

Reaction: Selenomethionyl-tRNA(Met) (MNXM1094114) + diphosphate (MNXM11) + AMP (MNXM728294) = L-selenomethionine (MNXM1676) + ATP (MNXM3) + elongator tRNAMet (MNXM90882)
Not balanced or not checked.
Compounds:
- Selenomethionyl-tRNA(Met) (MNXM1094114; biggM:selmethtrna)
- diphosphate (MNXM11; chebi:33019), HO7P2, charge -3, SMILES [H]OP(=O)([O-])OP(=O)([O-])[O-]
- AMP (MNXM728294; chebi:456215), C10H12N5O7P, charge -2, SMILES NC1=NC=NC2=C1N=CN2[C@@H]1O[C@H](COP(=O)([O-])[O-])[C@@H](O)[C@H]1O
- L-selenomethionine (MNXM1676; chebi:62621), C5H11NO2Se, charge 0, SMILES C[Se]CC[C@H]([NH3+])C(=O)[O-]
- ATP (MNXM3; chebi:30616), C10H12N5O13P3, charge -4, SMILES NC1=NC=NC2=C1N=CN2[C@@H]1O[C@H](COP(=O)([O-])OP(=O)([O-])OP(=O)([O-])[O-])[C@@H](O)[C@H]1O
- elongator tRNAMet (MNXM90882; metacycM:Elongation-tRNAMet), C28H34N11O21P3*, charge -3, SMILES [*]OP(=O)([O-])OC[C@H]1O[C@@H](N2C=CC(N)=NC2=O)[C@H](O)[C@@H]1OP(=O)([O-])OC[C@H]1O[C@@H](N2C=CC(N)=NC2=O)[C@H](O)[C@@H]1OP(=O)([O-])OC[C@H]1O[C@@H](N2C=NC3=C(N)N=CN=C32)[C@H](O)[C@@H]1O

The same reaction in each source database:
- BiGG SEMETTL_c (Selenomethionine-tRNA ligase): AMP C10H12N5O7P + Diphosphate + Selenomethionyl-tRNA(Met) = ATP C10H12N5O13P3 + TRNA(Met) + Selenomethionine
